Candidate Mus musculus genes, from OCR of the figure and alias matching: Src, Myc, Ar

Caption: After androgen withdrawal, ET-1 enhanced c-Myc expression, via activation of Src and PI-3 K signaling, leading to increased level of AR transcription.
Paper: Endothelin-1 enhances the expression of the androgen receptor via activation of the c-Myc pathway in prostate cancer cells. June G Lee, et al. Mol Carcinog. ;48(2):141-149. PMC4280021, F7
Pathway figure: Endothelin-1 enhances the expression of the androgen receptor via activation of the c-Myc pathway in prostate cancer cells
